dimethylsulfoniopropanoate biosynthesis II (Spartina)

Organisms with evidence: Wollastonia biflora, Arabidopsis thaliana
Source: MetaCyc

Identifier: PWY-6055
Synonyms: DMSP biosynthesis; dimethylsulfoniopropionate biosynthesis II (Spartina)
Pathway class: Dimethylsulfoniopropanoate Biosynthesis
Expected taxonomic range: Viridiplantae
Expected taxonomic range: Viridiplantae

Reactions in order:
1. S-adenosyl-L-methionine + L-methionine => S-adenosyl-L-homocysteine + S-methyl-L-methionine (EC 2.1.1.12; METHIONINE-S-METHYLTRANSFERASE-RXN)
   enzyme: methionine S-methyltransferase [Wedelia biflora], encoded by MMT1 (Q9SWR3)
   enzyme: methionine S-methyltransferase, gene not recorded
   enzyme: methionine S-methyltransferase [Arabidopsis thaliana], encoded by MMT
2. S-methyl-L-methionine + H+ => dimethylsulfoniopropanoate-amine + CO2 (EC 4.1.1.M23; RXN-9756)
   enzyme: S-methyl-L-methionine decarboxylase, gene not recorded; cofactors: pyridoxal 5'-phosphate; inhibited by L-ornithine, L-arginine, L-glutamate, S-adenosyl-L-methionine, L-methionine
3. dimethylsulfoniopropanoate-amine + oxygen + H2O => 3-dimethylsulfoniopropionaldehyde + ammonium + hydrogen peroxide (EC 1.4.3.M4; RXN-9757)
   enzyme: DMSP-amine oxidase, gene not recorded; inhibited by cadaverine (competitive), propane-1,3-diamine (competitive), putrescine (competitive)
4. 3-dimethylsulfoniopropionaldehyde + H2O + NAD+ => dimethylsulfoniopropanoate + NADH + 2 H+ (EC 1.2.1.8; RXN-9758)
   enzyme: dimethylsulfoniopropionate dehydrogenase, gene not recorded; inhibited by 3-dimethylsulfoniopropionaldehyde (competitive), 1-propanal (competitive), 4-aminobutanal (competitive)

Genes (2): MMT1, MMT
